Tetrahydrofolate biosynthesis in Ureaplasma parvum serovar 3 (strain ATCC 700970)

Class: Cofactor biosynthesis

Sub-pathway: 5,6,7,8-tetrahydrofolate from 7,8-dihydrofolate
Step 1 of 1: Dihydrofolate reductase, gene folA (UU114), UniProt Q9PR30, EC 1.5.1.3
  (6S)-5,6,7,8-tetrahydrofolate + NADP(+) = 7,8-dihydrofolate + NADPH + H(+) [RHEA:15009]
  Function: Key enzyme in folate metabolism. Catalyzes an essential reaction for de novo glycine and purine synthesis, and for DNA precursor synthesis (By similarity).
